LRS4 (SGD:S000002847)
GO-CAM causal activity model. Organism: Saccharomyces cerevisiae S288C.

Annotated activities:
- LRS4 acts in homologous chromosome segregation [mutant phenotype: PMID 12689592]
- LRS4 acts in replication-born double-strand break repair via sister chromatid exchange [mutant phenotype: PMID 23357952]
- LRS4 acts in protein localization to nucleolar rDNA repeats [mutant phenotype: PMID 19362534]
- LRS4 acts in rDNA chromatin condensation [mutant phenotype: PMID 18923139]
- LRS4 acts in spindle attachment to meiosis I kinetochore [genetic interaction: PMID 12689592]
- LRS4 has no recorded molecular function [no data found: GO_REF:0000015]
- LRS4 acts in rDNA heterochromatin formation [direct assay: PMID 10082585]
Other statements:
- LRS4 (located in nucleolus) [direct assay: PMID 12689592]
- LRS4 (located in nucleus) [direct assay: PMID 10082585]
- LRS4 (part of monopolin complex) [direct assay: PMID 12689592]